cAMP signalosomes at the endoplasmic reticulum, nucleus, and centrosome
Subcellular Organization of the cAMP Signaling Pathway. Manuela Zaccolo, et al. Pharmacol Rev. 2021 Jan;73(1):278-309. PMC7770493, F3

cAMP signalosomes at the endoplasmic reticulum, nucleus, and centrosome. For clarity, multiprotein complexes illustrated here may not include all components that have been described in the literature. For identification of individual protein components, please refer to the main text. The red gradient illustrating cAMP highlights the fact that the nuclear membrane is permeable to cAMP, whereas the ER membrane is not. Lighter red halos surrounding PDEs indicate low local cAMP. P, phosphate group; SEC24, secretion 24.

Text mining of the figure suggests these Homo sapiens genes: AKAP13, PDE3B, AKAP8, PDE4D, PDE4A, PLN, AKAP9, AKAP6, AKAP7
